MNXR144055: reaction in the MetaNetX namespace

Reaction: 6alpha-hydroxycastasterone (MNXM1372035) + a reduced flavin (MNXM728238) + O2 (MNXM735438) = an oxidized flavin (MNXM729100) + castasterone (MNXM736443) + 2 H2O (WATER)
Not balanced or not checked.
Compounds:
- 6alpha-hydroxycastasterone (MNXM1372035; chebi:20760), C28H50O5, charge 0, SMILES CC(C)[C@H](C)[C@@H](O)[C@H](O)[C@@H](C)[C@H]1CC[C@H]2[C@@H]3C[C@H](O)[C@H]4C[C@H](O)[C@H](O)C[C@]4(C)[C@H]3CC[C@]12C
- a reduced flavin (MNXM728238; chebi:62787), C12H11N4O2*, charge 0, SMILES [*]N1C2=CC(C)=C(C)C=C2NC2=C1NC(=O)NC2=O
- O2 (MNXM735438; chebi:15379), O2, charge 0, SMILES O=O
- an oxidized flavin (MNXM729100; chebi:60531), C12H8N4O2*, charge -1, SMILES [*]N1C2=CC(C)=C(C)C=C2N=C2C(=O)[N-]C(=O)N=C21
- castasterone (MNXM736443; chebi:23051), C28H48O5, charge 0, SMILES CC(C)[C@H](C)[C@@H](O)[C@H](O)[C@@H](C)[C@H]1CC[C@H]2[C@@H]3CC(=O)[C@H]4C[C@H](O)[C@H](O)C[C@]4(C)[C@H]3CC[C@]12C
- H2O (WATER; mnx:WATER), H2O, charge 0, SMILES [H]O[H]

The same reaction in each source database:
- MetaCyc RXN-779: 6alpha-hydroxy-6-deoxocastasterone + a reduced [NADPH-hemoprotein reductase] + dioxygen => castasterone + an oxidized [NADPH-hemoprotein reductase] + 2 H2O
